Reaction: 3-methyl-2-butenal [side 1] = 3-methyl-2-butenal [side 2]
Mass and charge balanced. Transport between compartments.
Compounds:
- 3-methyl-2-butenal (MNXM1359; chebi:15825), C5H8O, charge 0, SMILES CC(C)=CC=O

The same reaction in each source database:
- ModelSEED: 3-Methylbut-2-enal [inside] = 3-Methylbut-2-enal [outside]

Names: TR_met1059_c_r; TR_met1059_c_v

Source identifiers: ModelSEED rxn33112, ModelSEED rxn33117
MetaNetX MNXR180272
